Ortholog: peptidoglycan DL-endopeptidase CwlS
KEGG ortholog K19220
Symbol: cwlS
EC: 3.4.-.-

Functional classification:
KEGG Orthology (KO) > Brite Hierarchies > Protein families: metabolism > Peptidases and inhibitors
KEGG Orthology (KO) > Brite Hierarchies > Protein families: metabolism > Peptidoglycan biosynthesis and degradation proteins
Peptidases and inhibitors > Cysteine peptidases > Family C40
Peptidoglycan biosynthesis and degradation proteins > Peptidoglycan biosynthesis and degradation > Endopeptidase

Genes in model organisms:
Bacillus subtilis subsp. subtilis 168: cwlS

Cross-references:
COG: COG0791 COG1388

References:
Fukushima T et al. A new D,L-endopeptidase gene product, YojL (renamed CwlS), plays a role in cell separation with LytE and LytF in Bacillus subtilis. J Bacteriol 188:5541-50 (2006) PMID:16855244
